Compound: Ubiquinone
KEGG compound C00399
Also called: Coenzyme Q; CoQ; Q

Properties:
- Formula: C14H18O4(C5H8)n

Reactions:
- Ammonia + Oxygen + Ubiquinol <=> Hydroxylamine + H2O + Ubiquinone (R00148, EC 1.14.99.39)
- D-Fructose + Ubiquinone <=> 5-Dehydro-D-fructose + Ubiquinol (R00873, EC 1.1.5.14)
- Ubiquinol + 2 Ferricytochrome c <=> Ubiquinone + 2 Ferrocytochrome c + 2 H+ (R02161, EC 7.1.1.8)
- Ubiquinol + NAD+ <=> Ubiquinone + NADH + H+ (R02163, EC 1.6.5.9)
- Ubiquinol + Nitrate <=> Ubiquinone + Nitrite + H2O (R02165, EC 1.7.99.-)
- Pyruvate + Ubiquinone + H2O <=> Acetate + Ubiquinol + CO2 (R03145, EC 1.2.5.1)
- Reduced electron-transferring flavoprotein + Ubiquinone <=> Electron-transferring flavoprotein + Ubiquinol (R04433, EC 1.5.5.1)
- D-Glucose + Ubiquinone <=> D-Glucono-1,5-lactone + Ubiquinol (R06620, EC 1.1.5.2)
- Caffeine + Ubiquinone + H2O <=> 1,3,7-Trimethyluric acid + Ubiquinol (R07980, EC 1.17.5.2)
- sn-Glycerol 3-phosphate + Ubiquinone <=> Glycerone phosphate + Ubiquinol (R08657, EC 1.1.5.3)
- Hydroxylamine + 2 Ubiquinone + H2O <=> Nitrite + 2 Ubiquinol (R08757)
- 2-Polyprenyl-3-methyl-5-hydroxy-6-methoxy-1,4-benzoquinone + S-Adenosyl-L-methionine <=> Ubiquinone + S-Adenosyl-L-homocysteine (R08781, EC 2.1.1.64)
- Ethanol + Ubiquinone <=> Acetaldehyde + Ubiquinol (R09479, EC 1.1.5.5)
- 2 Ubiquinol + Oxygen <=> 2 Ubiquinone + 2 H2O (R09504, EC 1.10.3.11)
- 2 Ubiquinol + Oxygen + 4 H+ <=> 2 Ubiquinone + 2 H2O + 4 H+ (R11325, EC 7.1.1.7)
- 2 Ubiquinol + Oxygen + 8 H+ <=> 2 Ubiquinone + 2 H2O + 8 H+ (R11335, EC 7.1.1.3)
- 2 Ubiquinol <=> 2 Ubiquinone + 4 H+ + 4 e- (R11885, EC 7.1.1.7)
- Ubiquinone + NADH + H+ + 4 H+ <=> Ubiquinol + NAD+ + 4 H+ (R11945, EC 7.1.1.2)
- 2 Oxygen + Ubiquinol <=> 2 Superoxide + Ubiquinone + 2 H+ (R12508, EC 1.10.3.17)
- Ubiquinone + Succinate <=> Ubiquinol + Fumarate (R13223, EC 1.3.5.1)

Pathways:
- Ubiquinone and other terpenoid-quinone biosynthesis (map00130)
- Metabolic pathways (map01100)
- Biosynthesis of secondary metabolites (map01110)
- Biosynthesis of cofactors (map01240)
- Two-component system (map02020)

Modules:
- Ubiquinone biosynthesis, eukaryotes, 4-hydroxybenzoate + polyprenyl-PP => ubiquinone (M00128)
- NADH:ubiquinone oxidoreductase, mitochondria (M00142)
- NADH dehydrogenase (ubiquinone) Fe-S protein/flavoprotein complex, mitochondria (M00143)
- NADH:quinone oxidoreductase, prokaryotes (M00144)
- NAD(P)H:quinone oxidoreductase, chloroplasts and cyanobacteria (M00145)
- NADH dehydrogenase (ubiquinone) 1 alpha subcomplex (M00146)
- NADH dehydrogenase (ubiquinone) 1 beta subcomplex (M00147)
- Succinate dehydrogenase (ubiquinone) (M00148)
- Cytochrome bc1 complex (M00152)
- Cytochrome bd ubiquinol oxidase (M00153)
- Cytochrome o ubiquinol oxidase (M00417)

Networks:
- Alzheimer disease (nt06460)
- Parkinson disease (nt06463)
- Amyotrophic lateral sclerosis (nt06464)
- Pathways of neurodegeneration (nt06466)

Classification:
- Lipids > PR  Prenol lipids > PR02 Quinones and hydroquinones > PR0201 Ubiquinones

Comment:
- Generic compound in reaction hierarchy
- n=5-9
- Ubiquinone-6
- Ubiquinone-8
- Ubiquinone-9
- Ubiquinone-10

Cross-references:
- CAS: 1339-63-5
- PubChem: 3689
- ChEBI: 16389
- J-GLOBAL: J11.403K J11.405G J14.035J J28.580C J34.208D J492.361H
